Organism: Homo sapiens
Category: Metabolite Pathway / Metabolic

## Summary
Thiram is a drug that is not metabolized by the human body as determined by current research and biotransformer analysis. Thiram passes through the liver and is then excreted from the body mainly through the kidney.

## Proteins
Solute carrier organic anion transporter family member 1B1 (SLCO1B1, Q9Y6L6)

## Compounds and other labels in the diagram
Liver

## References
PMID 29126136, PMID 10358072, PMID 10601278, PMID 10644574

Pathway: Thiram Drug Metabolism (SMP0130626, PW132294)